Pathway: glycolysis
Organism: Burkholderia mallei (strain ATCC 23344)

Class: Carbohydrate degradation

Sub-pathway: D-glyceraldehyde 3-phosphate and glycerone phosphate from D-glucose
Step 2 of 4: Glucose-6-phosphate isomerase, gene pgi (BMA1449), UniProt Q62JL8, EC 5.3.1.9
  alpha-D-glucose 6-phosphate = beta-D-fructose 6-phosphate [RHEA:11816]
  Location: Cytoplasm
  Evidence for the pathway: by sequence model

Sub-pathway: pyruvate from D-glyceraldehyde 3-phosphate
Step 3 of 5: 2,3-bisphosphoglycerate-dependent phosphoglycerate mutase, gene gpmA (BMA3208), UniProt Q62F43, EC 5.4.2.11
  (2R)-2-phosphoglycerate = (2R)-3-phosphoglycerate [RHEA:15901]
  Function: Catalyzes the interconversion of 2-phosphoglycerate and 3-phosphoglycerate.
  Evidence for the pathway: by sequence model
Step 4 of 5: Enolase, gene eno (BMA1689), UniProt Q62J10, EC 4.2.1.11
  (2R)-2-phosphoglycerate = phosphoenolpyruvate + H2O [RHEA:10164]
  Cofactors: Mg(2+)
  Location: Cytoplasm. Secreted. Cell surface
  Evidence for the pathway: by sequence model
